A KEGG ortholog group

Reactions catalysed
- Urea + H2O <=> CO2 + 2 Ammonia (R00131)
- Urea + 2 H2O <=> HCO3- + 2 Ammonia (R13420)

Pathways
- Arginine biosynthesis (map00220)
- Purine metabolism (map00230)
- Atrazine degradation (map00791)
- Metabolic pathways (map01100)
- Microbial metabolism in diverse environments (map01120)
- Epithelial cell signaling in Helicobacter pylori infection (map05120)

Functional classification
- Enzymes > 3. Hydrolases > 3.5  Acting on carbon-nitrogen bonds, other than peptide bonds > 3.5.1  In linear amides > 3.5.1.5  urease

This ortholog is urease subunit alpha.
KEGG ortholog K01428
Symbol: ureC
EC: 3.5.1.5

Genes in model organisms
- Bacillus subtilis subsp. subtilis 168: ureC
- Mycobacterium tuberculosis H37Rv: ureC
- Pseudomonas aeruginosa PAO1: ureC
- Synechocystis sp. PCC 6803: ureC

Cross-references
- COG: COG0804
- GO: 0009039

References
- Cruz-Ramos H et al. The Bacillus subtilis ureABC operon. J Bacteriol 179:3371-3 (1997) PMID:9150240
